Reaction catalysed:
- glycine + 2 S-adenosyl-L-methionine = N,N-dimethylglycine + 2 S-adenosyl-L-homocysteine + 2 H(+)
Rhea reactions: glycine + 2 S-adenosyl-L-methionine = N,N-dimethylglycine + 2 S-adenosyl-L-homocysteine + 2 H(+) (RHEA:32463)
Pathways recorded on its proteins:
- Amine and polyamine biosynthesis; betaine biosynthesis via glycine pathway; betaine from glycine (9)

Swiss-Prot proteins (4 in 4 organisms):
- Actinopolyspora halophila: Q9KJ20
- Aphanothece halophytica: Q83WC4
- Halorhodospira halochloris (Ectothiorhodospira halochloris): Q9KJ22
- Parasynechococcus marenigrum (strain WH8102): bsmA (Q7U4Z8)

This is EC 2.1.1.156, glycine/sarcosine N-methyltransferase.
Other names: glycine-sarcosine methyltransferase; glycine sarcosine N-methyltransferase; GMT; GSMT
Class: Transferases (EC 2.-.-.-) > Transferring one-carbon groups (EC 2.1.-.-) > Methyltransferases (EC 2.1.1.-)
Comments:
- Cells of the oxygen-evolving halotolerant cyanobacterium Aphanocthece halophytica synthesize betaine from glycine by a three-step methylation process.
- This is the first enzyme and it leads to the formation of either sarcosine or N,N-dimethylglycine, which is further methylated to yield betaine (N,N,N-trimethylglycine) by the action of EC 2.1.1.157.
- Differs from EC 2.1.1.20, as it can further methylate the product of the first reaction.
- Acetate, dimethylglycine and S-adenosyl-L-homocysteine can inhibit the reaction.
